L-arginine biosynthesis in Leptospira biflexa serovar Patoc (strain Patoc 1 / Ames)

Class: Amino-acid biosynthesis

Sub-pathway: L-arginine from L-ornithine and carbamoyl phosphate
Step 2 of 3: Argininosuccinate synthase, gene argG (LBF_0087), UniProt B0S9J6, EC 6.3.4.5
  L-citrulline + L-aspartate + ATP = 2-(N(omega)-L-arginino)succinate + AMP + diphosphate + H(+) [RHEA:10932]
  Location: Cytoplasm
  Evidence for the pathway: by sequence model
Step 3 of 3: Argininosuccinate lyase, gene argH (LBF_1555), UniProt B0SHK4, EC 4.3.2.1
  2-(N(omega)-L-arginino)succinate = fumarate + L-arginine [RHEA:24020]
  Location: Cytoplasm
  Evidence for the pathway: by sequence model

Sub-pathway: N(2)-acetyl-L-ornithine from L-glutamate
Step 2 of 4: Acetylglutamate kinase, gene argB (LBF_4165), UniProt B0SIF3, EC 2.7.2.8
  N-acetyl-L-glutamate + ATP = N-acetyl-L-glutamyl 5-phosphate + ADP [RHEA:14629]
  Location: Cytoplasm
  Function: Catalyzes the ATP-dependent phosphorylation of N-acetyl-L-glutamate.
  Evidence for the pathway: by sequence model
